Curated chemical-gene interactions, Comparative Toxicogenomics Database
Organism: Macaca fascicularis

The compound results in increased expression of protein:
- CCL2 (PMID 16148612)

Interactions in context:
- olmesartan inhibits the reaction [the compound results in increased expression of CCL2 protein] (PMID 16148612)

Effects on cell and tissue processes:
- [4-(2-(2-chloro-4-((5-cyclopropyl-3-(2,6-dichlorophenyl)-4-isoxazolyl)methoxy)phenyl)cyclopropyl)benzoic acid affects cholesterol metabolic process] which results in decreased abundance of the compound, in Plasma (PMID 22918042)
- [obeticholic acid affects cholesterol metabolic process] which results in decreased abundance of the compound, in Plasma (PMID 22918042)
- the compound inhibits the reaction [Acetylcholine results in increased vasodilation], in Carotid Arteries (PMID 16148612)
- olmesartan inhibits the reaction [the compound inhibits the reaction [Acetylcholine results in increased vasodilation]], in Carotid Arteries (PMID 16148612)

Compound: Cholesterol (MeSH D002784)
